Pathway figure: Apoptosis Signaling During Arbovirus Infection.Arboviruses exert their effect on apoptosis through different signaling routes
Paper: The roles of apoptosis, autophagy and unfolded protein response in arbovirus, influenza virus, and HIV infections. Parvaneh Mehrbod, et al. Virulence. 2019;10(1):376-413. PMC6527025, F2
Candidate Homo sapiens genes, from OCR of the figure and alias matching: BAD, EIF2A, HRK, FADD, TRADD

Caption: Apoptosis Signaling During Arbovirus Infection.Arboviruses exert their effect on apoptosis through different signaling routes. A mechanism for anti-apoptotic activity by these viruses is up-regulation of the PI3K signaling pathway. Another mechanism that viruses can regulate is the initiation of protein 14–3-3 through activation of JNK followed by induction of PKR. CCHFV replication is associated with upregulation of Bax, HRK, PUMA, and Noxa. WNV, JEV and DENV block or delay apoptosis via activating PI3K/Akt signaling. WNV can trigger apoptosis after several rounds of replication through caspases-3 and −12 and p53. JEV triggers ROS-mediated ASK1-ERK/p38 MAPK activation which leads to initiation of apoptosis. JEV may affect Bcl-2 expression to increase anti-apoptotic response. DENV may subvert apoptosis by inhibiting NF-kB. DENV reduces immune responses by activation of p53-dependent apoptosis. RVFV inhibits caspase-8 to regulate pro-apoptotic p53 signaling. The BTV-induced apoptosis involves NF-kB [modified from []]. DENV: Dengue virus; ZIKV: Zika virus; WNV: West Nile virus; JEV: Japanese encephalitis virus; CHIKV: Chikungunya virus; CCHFV: Crimean Congo hemorrhagic fever virus; RVFV: Rift Valley fever virus; BTV: bluetongue virus.
